COPB2
Organism: Homo sapiens

Complexes listed under this subunit:
1. COPB2 x2 [PDB; PDB:8d41, PDB:8d30]
2. HT_DM_Cluster143: COPB2, COPA, IBA57, DDX53, DDX43 [Compleat; PMID 22036573]